A biochemical reaction

## Equation
N6-Acetyl-L-lysine + 2-Oxoglutarate <=> 6-Acetamido-2-oxohexanoate + L-Glutamate

## Compounds
* L-Glutamate (C00025, C5H9NO4)
* 2-Oxoglutarate (C00026, C5H6O5)
* N6-Acetyl-L-lysine (C02727, C8H16N2O3)
* 6-Acetamido-2-oxohexanoate (C05548, C8H13NO4)

## Substrate-product pairs
* L-Glutamate / 2-Oxoglutarate (RC00006)
* N6-Acetyl-L-lysine / 6-Acetamido-2-oxohexanoate (RC00006)

## Pathways
* Lysine degradation (map00310)
* Metabolic pathways (map01100)

The reaction described above: N6-acetyl-L-lysine:2-oxoglutarate aminotransferase
KEGG reaction R04029

## Enzymes
* N6-acetyl-beta-lysine transaminase (EC 2.6.1.65)

## Cross-references
* RHEA: 42507

## References
* Large PJ and Robertson A. The route of lysine breakdown in Candida tropicalis. FEMS Microbiol Lett 66:209-13 (1991) PMID:1682209
